mTOR signaling cascade
Hydrogen Peroxide Impairs Insulin-Stimulated Assembly of mTORC1. Jeffrey S. Shenberger, et al. Free Radic Biol Med. ;46(11):1500-1509. PMC2677139, F1

mTOR signaling cascade. Insulin combines with the insulin receptor (IRS1) to recruit and activate phosphatidylinositol-3′kinase (PI3K). PI3K phosphorylates Akt at Thr308, which when fully activated, relieves the tonic repression of the TSC1/2 complex, reducing its GTPase activity for Rheb. GTP-loaded Rheb in turn, activates mTORC1 (mTOR, raptor, GβL) enabling the phosphorylation of 4E-BP1 and S6K1 and promoting mRNA translation. PRAS40, an insulin-sensitive component of mTORC1, may compete with 4E-BP1 and S6K1 for raptor binding, and in so doing, repress mTORC1 activity. Amino acid-mediated stimulation of mTORC1 bypasses the PI3K-Akt pathway, utilizing Rag proteins, Vps34, and MAP4K3 to stimulate mTORC1 activity distal to TSC1/2. The complex, mTORC2 (mTOR, rictor, GβL), phosphorylates Akt on Ser473, contributing to the full activation of Akt.
